Organism: Drosophila melanogaster

Steps in order:

Step 1: Palmitoylation
Equation: Wnt => Wnt {palmitoylated}
Compartment: endoplasmic reticulum
Catalyst: Porcupine [integral component of endoplasmic reticulum membrane]
Where:
  Wnt: family of Homo sapiens WNT10A, WNT1, WNT5B, WNT7A, WNT8A, WNT11, WNT10B, WNT7B, WNT4, WNT3A, WNT3, WNT9B, WNT9A, WNT8B, WNT2B, WNT2, WNT16, WNT5A, WNT6; Caenorhabditis elegans mom-2; Drosophila melanogaster wg
  Porcupine: family of Caenorhabditis elegans mom-1; Drosophila melanogaster por
References, PMID: 15473860, 10694878, 12717451, 9288750, 8985181, 15166250
Leads to: step 2

Step 2: Translocation
Equation: Wnt {palmitoylated} [endoplasmic reticulum] => Wnt {palmitoylated} [extracellular]
References, PMID: 15473860

Genes (2): por, wg
Homo sapiens genes: WNT1, WNT10A, WNT10B, WNT11, WNT16, WNT2, WNT2B, WNT3, WNT3A, WNT4, WNT5A, WNT5B, WNT6, WNT7A, WNT7B, WNT8A, WNT8B, WNT9A, WNT9B
Caenorhabditis elegans genes: mom-1, mom-2

Name of the pathway: Wnt secretory pathway (Canonical) ( Drosophila Wingless/Wnt signaling pathway Diagram )
INOH (Pathway Commons 12) MI0018524

References, PMID: 15473860